Organism: Bacillus cereus (strain ATCC 14579 / DSM 31 / CCUG 7414 / JCM 2152 / NBRC 15305 / NCIMB 9373 / NCTC 2599 / NRRL B-3711)

Sub-pathway: 4-methyl-2-oxopentanoate from L-leucine (dehydrogenase route)
Step 1 of 1: Leucine dehydrogenase, gene ldh (BC_4162), UniProt P0A392, EC 1.4.1.9
  L-leucine + NAD(+) + H2O = 4-methyl-2-oxopentanoate + NH4(+) + NADH + H(+) [RHEA:12220]

Pathway: L-leucine degradation (amino-acid degradation) in Bacillus cereus (strain ATCC 14579 / DSM 31 / CCUG 7414 / JCM 2152 / NBRC 15305 / NCIMB 9373 / NCTC 2599 / NRRL B-3711).
